LIPT1 (lipoyltransferase 1)
Signalling relations curated in SPIKE. Organism: Homo sapiens.

Interacts with: SIAH1 (IP) [PMID 16713569]; TPI1 (IP) [PMID 16169070]